MNXR134635: trans-2-Methyl-5-isopropylhexa-2,5-dienoate-CoA ligase

Reaction: trans-2-Methyl-5-isopropylhexa-2,5-dienoyl-CoA (MNXM1363897) + AMP (MNXM728294) + phosphate (MNXM9) = ATP (MNXM3) + CoA (MNXM727276) + trans-2,6-dimethyl-5-methylenehept-2-enoic acid (MNXM739156)
Not balanced or not checked.
Compounds:
- trans-2-Methyl-5-isopropylhexa-2,5-dienoyl-CoA (MNXM1363897; keggC:C11945), C31H50N7O17P3S, charge 0, SMILES C=C(C/C=C(\C)C(=O)SCCNC(=O)CCNC(=O)[C@H](O)C(C)(C)COP(=O)(O)OP(=O)(O)OC[C@H]1O[C@@H](N2C=NC3=C2N=CN=C3N)[C@H](O)[C@@H]1OP(=O)(O)O)C(C)C
- AMP (MNXM728294; chebi:456215), C10H12N5O7P, charge -2, SMILES NC1=NC=NC2=C1N=CN2[C@@H]1O[C@H](COP(=O)([O-])[O-])[C@@H](O)[C@H]1O
- phosphate (MNXM9; chebi:43474), HO4P, charge -2, SMILES [H]OP(=O)([O-])[O-]
- ATP (MNXM3; chebi:30616), C10H12N5O13P3, charge -4, SMILES NC1=NC=NC2=C1N=CN2[C@@H]1O[C@H](COP(=O)([O-])OP(=O)([O-])OP(=O)([O-])[O-])[C@@H](O)[C@H]1O
- CoA (MNXM727276; chebi:57287), C21H32N7O16P3S, charge -4, SMILES CC(C)(COP(=O)([O-])OP(=O)([O-])OC[C@H]1O[C@@H](N2C=NC3=C2N=CN=C3N)[C@H](O)[C@@H]1OP(=O)([O-])[O-])[C@@H](O)C(=O)NCCC(=O)NCCS
- trans-2,6-dimethyl-5-methylenehept-2-enoic acid (MNXM739156; chebi:27050), C10H16O2, charge 0, SMILES C=C(C/C=C(\C)C(=O)O)C(C)C
EC numbers: 6.2.1.-

The same reaction in each source database:
- ModelSEED rxn04273 (trans-2-Methyl-5-isopropylhexa-2,5-dienoate-CoA ligase): ATP + CoA + trans-2-Methyl-5-isopropylhexa-2,5-dienoic acid = Phosphate + AMP + trans-2-Methyl-5-isopropylhexa-2,5-dienoyl-CoA
